# Itga9-Itgb1-Thbs1 complex

Organism: Mus musculus
Source: CORUM
Purification: affinity chromatography technologies
Reference: PMID 17413041

Alpha9-beta1 integrin expressed in microvascular endothelial cells interacts with thrombospondin-1, and this interaction is involved in modulation of angiogenesis.

Subunits (3):
- Itgb1 (integrin beta 1 (fibronectin receptor beta)): Integrin beta-1
- Thbs1 (thrombospondin 1): Thrombospondin-1
- Itga9 (integrin alpha 9): Integrin alpha 9 protein

Synonyms: integrin complex
Functions: angiogenesis
